Curated chemical-gene interactions, Comparative Toxicogenomics Database
Organism: Homo sapiens

Effects on cell and tissue processes:
- the compound inhibits the reaction [Adenosine Triphosphate results in increased chloride transmembrane transport], in HT29 Cells (PMID 33872679)

Compound: 6-t-butyl-2-(furan-2-carboxamido)-4,5,6,7-tetrahydrobenzo(b)thiophene-3-carboxylic acid (MeSH C000607369)
